Reaction: H+ + NADPH + 2,3-Pentanedione <-> Unknown + NADP+ (SABIO-RK)
MetaNetX Reaction: MNXR133658

Candida magnoliae: carbonyl reductase (NADPH) (EC 1.1.1.184), crs1 (Q9C4B3). Source: Purification and characterization of NADPH-dependent carbonyl reductase, involved in stereoselective reduction of ethyl 4-chloro-3-oxobutanoate, from Candida magnoliae (PMID 9532783).
  NADPH + 2,3-Pentanedione + H+ => NADP+ + Unknown; rate law Michaelis-Menten; pH 7, 37 °C; concentration(2,3-Pentanedione) 0.002 M, Km(2,3-Pentanedione) 0.033 M, concentration(NADPH) 0.00032 M, Vmax 0.002333 mol s^-1 g^-1